Pathway figure: GGPP-Mediated Protein Geranylgeranylation in Oocyte Is Essential for the Establishment of Oocyte-Granulosa Cell Communication and Primary-Secondary Follicle Transition in Mouse Ovary
Paper: GGPP-Mediated Protein Geranylgeranylation in Oocyte Is Essential for the Establishment of Oocyte-Granulosa Cell Communication and Primary-Secondary Follicle Transition in Mouse Ovary. Chen Jiang, et al. PLoS Genet. 2017 Jan;13(1):e1006535. PMC5224981, F7

Caption: Cholesterol was biosynthesized from farnesyl diphosphate (FPP), a metabolic intermediate of the mevalonate pathway. FPP could be catalyzed into another metabolite, geranylgeranyl diphosphate (GGPP), by geranylgeranyl diphosphate synthase (GGPPS). GGPP then was used for the geranylgeranylation and activation of Rho GTPase and Rab GTPase. The activated Rho GTPase was responsible for the localization of cell junction proteins in the oocyte membrane to maintain physical connection between oocyte and granulosa cells. The activated Rab GTPase might account for the secretion of oocyte materials such as Gdf9. The two processes were probably important for the proliferation of granulosa cells from one layer to multiple layers and ultimately promote the primary-secondary follicle transition. The pathway in the box might mainly occur in granulosa cells. Dashed arrows depicted possible mechanism of GGPP-regulated small GTPase on oocyte-granulosa cell communication.
